Reaction: diphosphate + AMP + a D-aspartyl-[tRNAasp] = D-aspartate + ATP + tRNAasp
Not balanced or not checked.
Compounds:
- diphosphate (MNXM11; chebi:33019), HO7P2, charge -3, SMILES [H]OP(=O)([O-])OP(=O)([O-])[O-]
- AMP (MNXM728294; chebi:456215), C10H12N5O7P, charge -2, SMILES NC1=NC=NC2=C1N=CN2[C@@H]1O[C@H](COP(=O)([O-])[O-])[C@@H](O)[C@H]1O
- a D-aspartyl-[tRNAasp] (MNXM743857; metacycM:D-aspartyl-tRNA-Asp), C32H39N12O24P3*, charge -3, SMILES [*]OP(=O)([O-])OC[C@H]1O[C@@H](N2C=CC(N)=NC2=O)[C@H](O)[C@@H]1OP(=O)([O-])OC[C@H]1O[C@@H](N2C=CC(N)=NC2=O)[C@H](O)[C@@H]1OP(=O)([O-])OC[C@H]1O[C@@H](N2C=NC3=C(N)N=CN=C32)[C@H](OC(=O)[C@H]([NH3+])CC(=O)[O-])[C@@H]1O
- D-aspartate (MNXM1364496; chebi:29990), C4H6NO4, charge -1, SMILES [NH3+][C@H](CC(=O)[O-])C(=O)[O-]
- ATP (MNXM3; chebi:30616), C10H12N5O13P3, charge -4, SMILES NC1=NC=NC2=C1N=CN2[C@@H]1O[C@H](COP(=O)([O-])OP(=O)([O-])OP(=O)([O-])[O-])[C@@H](O)[C@H]1O
- tRNAasp (MNXM90752; metacycM:ASP-tRNAs), C28H34N11O21P3*, charge -3, SMILES [*]OP(=O)([O-])OC[C@H]1O[C@@H](N2C=CC(N)=NC2=O)[C@H](O)[C@@H]1OP(=O)([O-])OC[C@H]1O[C@@H](N2C=CC(N)=NC2=O)[C@H](O)[C@@H]1OP(=O)([O-])OC[C@H]1O[C@@H](N2C=NC3=C(N)N=CN=C32)[C@H](O)[C@@H]1O

The same reaction in each source database:
- MetaCyc: tRNAasp + D-aspartate + ATP => a D-aspartyl-[tRNAasp] + diphosphate + AMP

Names: aspartate--tRNA ligase
EC numbers: 6.1.1.12 (aspartate--tRNA ligase)
Source identifiers: MetaCyc RXN-23928
MetaNetX MNXR200396
